Aryl Hydrocarbon Receptor Signaling Synergizes with TLR/NFKB-Signaling for Induction of IL-22 Through Canonical and Non-Canonical AhR Pathways
Aryl Hydrocarbon Receptor Signaling Synergizes with TLR/NF-κB-Signaling for Induction of IL-22 Through Canonical and Non-Canonical AhR Pathways. Yasuhiro Ishihara, et al. Front Toxicol. 2021;3:787360. PMC8915841, F8

Schematic illustration of the combinatorial regulation of mouse IL-22 via AhR and TLR/NF-κB in macrophages. 1) AhR ligands such as TCDD or PM containing PAHs activate the AhR signaling pathway and enhance DNA binding of AhR and RelB on the IL-22 promoter. PM derived from various sources like traffic emissions, combustion or wildfires may also contain components such as endotoxin or metals which activate TLR and NF-κB. 2) TLR ligands including LPS bind to TLR and activate NF-κB (p65/p50) inducing DNA binding activity of NF-κB and RelB. Activation of both AhR and NF-κB signaling leads to a synergistic induction of IL-22.

Candidate Homo sapiens genes, from OCR of the figure and alias matching: IRF6, TLR1, TLR2, TLR3, TLR4, TLR5, TLR6, TLR7, TLR8, TLR9, TLR10, AHR, NFKB1, RELA, RELB, REL, NFKB2, SYT1, GORASP1, WNK1, CD40, ARHGEF7, ASCC1, H3P40
